Caption: Hypothetical life cycle of SARS-CoV-2 and CRISPR-based pathway of PAC-MAN for RNA-guided degradation and suppression of viral RNA in CRISPR-Cas13-mediated suppression of coronavirus. (A) Hypothetical life cycle of SARS-CoV-2. After SARS-CoV-2 penetrates and the genome RNA is released, the positive-strand RNA genome is used as template to form genomic and sub-genomic negative-strand templates for the production of additional transcripts of viral genome and positive-stranded viral mRNAs. (B) The vial function and replication can be suppressed by Cas13d by directly targeting and cutting all viral positive-sense RNAs.
Paper: Therapeutic potentials of CRISPR-Cas genome editing technology in human viral infections. Sajad Najafi, et al. Biomed Pharmacother. 2022 Apr;148:112743-112743. PMC8872819, F4
Pathway figure: Therapeutic potentials of CRISPR-Cas genome editing technology in human viral infections
